# LexA regulon

Organism: Bifidobacterium angulatum DSM 20098
Source: RegPrecise 3
Regulator type: Transcription factor
Regulation mode: repressor
Size: 11 genes in 8 operons
Method: comparative genomics reconstruction; positions are relative to the first gene's start codon

Regulated operons:
Operon ruvA-ruvB
  Site: TCGAACAGTTGTTCGA at -29 (score 6)
  ruvA (BIFANG_01367): Holliday junction DNA helicase RuvA
  ruvB (BIFANG_01366): Holliday junction DNA helicase RuvB
Operon uvrB
  Site: TGGAACAAATGTTCGA at -80 (score 5.6)
  uvrB (BIFANG_01139): Excinuclease ABC subunit B
Operon lhr
  Site: TCGAACATATGTACGA at -8 (score 5.8)
  lhr (BIFANG_01557): Probable ATP-dependent helicase lhr (EC 3.6.1.-)
Operon dinP2
  Site: TCGAACAAGTGTTCGA at -47 (score 5.9)
  dinP2 (BIFANG_00697): DNA polymerase IV (EC 2.7.7.7)
Operon recA-recX
  Site: TCGAACAAATGTTCGC at -229 (score 5.7)
  recA (BIFANG_01578): Recombinase A
  recX (BIFANG_01577): Regulatory protein RecX
Operon lexA
  Sites: TCGAACATCTGTTCTA at -113 (score 5.9); TCGAACGTTTGTTCTA at -97 (score 5.6); TTGCACAGATGTTCGA at -77 (score 5); TCGAACAAATGTTTGA at -43 (score 5.7)
  lexA (BIFANG_00990): SOS-response repressor and protease LexA (EC 3.4.21.88)
Operon uvrA-uvrC
  Site: GCGAACATCTGTTCGA at -82 (score 5.8)
  uvrA (BIFANG_01450): Excinuclease ABC subunit A
  uvrC (BIFANG_01449): Excinuclease ABC subunit C
Operon dinP1
  Site: TCGAACGTATGTTCGA at -41 (score 6)
  dinP1 (BIFANG_00973): DNA polymerase IV (EC 2.7.7.7)

Biological process: SOS response
Effector: DNA damage
Regulator family: LexA
Regulator locus tag: BIFANG_00990
Regulog: LexA - Bifidobacteriaceae
